Mesothelioma
Organism: Homo sapiens
Source: DisGeNet, disease

Members (39):
- APC, BAP1, CAT, CDH1, CDKN1B, CDKN2A, DIO2, EGFR, EGR1, EID1, ESR1, FGF1, FGF2, FHIT, GDF10, GPC3, GSN, GSTM1, IFNG, ITLN1, MSLN, MTOR, MUC1, MYO18B, NF2, NME2, PDGFA, PDGFC, PGR, PPP1R14A, PUF60, RASSF1, SLC6A20, SOD2, SPP1, SYK, TXNRD1, XRCC1, XRCC3